MNXR103916: Carbonyl Reductase (NADPH)

Reaction: leukotriene B4 + NADP(+) = 5-oxo-12(S)-hydroxy-eicosa-6E,8Z,10E,14Z-tetraenoate + H(+) + NADPH
Mass and charge balanced.

The same reaction in each source database:
- BiGG RE3470C (Carbonyl Reductase (NADPH)): H+ + Nicotinamide adenine dinucleotide phosphate - reduced + 5-oxo-12(S)-hydroxy-eicosa-6E,8Z,10E,14Z-tetraenoate = Nicotinamide adenine dinucleotide phosphate + Leukotriene B4(1-)
- BiGG RE3470M (Carbonyl Reductase (NADPH)): H+ + Nicotinamide adenine dinucleotide phosphate - reduced + 5-oxo-12(S)-hydroxy-eicosa-6E,8Z,10E,14Z-tetraenoate = Nicotinamide adenine dinucleotide phosphate + Leukotriene B4(1-)
- BiGG RE3470X (RE3470): H+ + Nicotinamide adenine dinucleotide phosphate - reduced + 5-oxo-12(S)-hydroxy-eicosa-6E,8Z,10E,14Z-tetraenoate = Nicotinamide adenine dinucleotide phosphate + Leukotriene B4(1-)
- VMH RE3470C: Nicotinamide adenine dinucleotide phosphate + leukotriene B4(1-) => h + Nicotinamide adenine dinucleotide phosphate - reduced + 5-oxo-12(S)-hydroxy-eicosa-6E,8Z,10E,14Z-tetraenoate
- VMH RE3470M: Nicotinamide adenine dinucleotide phosphate + leukotriene B4(1-) => h + Nicotinamide adenine dinucleotide phosphate - reduced + 5-oxo-12(S)-hydroxy-eicosa-6E,8Z,10E,14Z-tetraenoate
- VMH RE3470X: Nicotinamide adenine dinucleotide phosphate + leukotriene B4(1-) => h + Nicotinamide adenine dinucleotide phosphate - reduced + 5-oxo-12(S)-hydroxy-eicosa-6E,8Z,10E,14Z-tetraenoate
